MNXR117180: RsuA

Reaction: a 16S rRNA pseudouridine516 = a uridine516 in 16S rRNA
Mass and charge balanced.
Compounds:
- a 16S rRNA pseudouridine516 (MNXM9715; metacycM:16S-rRNA-pseudouridine516), C9H10N2O12P2*2, charge -2, SMILES [*]OP(=O)([O-])OC[C@H]1O[C@@H](C2=CNC(=O)NC2=O)[C@H](O)[C@@H]1OP(=O)([O-])O[*]
- a uridine516 in 16S rRNA (MNXM9716; metacycM:16S-rRNA-uridine516), C9H10N2O12P2*2, charge -2, SMILES [*]OP(=O)([O-])OC[C@H]1O[C@@H](N2C=CC(=O)NC2=O)[C@H](O)[C@@H]1OP(=O)([O-])O[*]
EC numbers: 5.4.99.19 (16S rRNA pseudouridine(516) synthase)

The same reaction in each source database:
- MetaCyc RXN-11833: a uridine516 in 16S rRNA => a 16S rRNA pseudouridine516
- ModelSEED rxn22173 (RsuA; 16S PsiI516 synthase; 16S RNA pseudouridine 516 synthase; 16S RNA pseudouridine516 synthase; 16S RNA psi516 synthase; 16S rRNA pseudouridine516 synthase; 16S rRNA-uridine516 uracil mutase; RNA pseudouridine synthase RsuA; RXN-11833.c): 16S-rRNA-uridine516 = 16S-rRNA-pseudouridine516
